Text mining of the figure suggests these Homo sapiens genes: FAS, FGL1, STAT3, SRC, EGFR, MTOR, LAG3, HNF1A, HMGB1

Caption: Role of fibrinogen-like protein 1 in liver diseases. In liver injury, fibrinogen-like protein (FGL) 1 exerts its effects by stimulating the Src family of tyrosine kinases/epidermal growth factor receptor/extracellular signal-regulated kinase 1/2 cascade through autocrine signaling, thereby modulating hepatocyte proliferation and apoptotic processes. Under conditions of metabolic-associated fatty liver disease, elevated levels of palmitate and monounsaturated fatty acids upregulate FGL1 expression in hepatocytes via activation of the interleukin-6/signal transducer and activator of transcription 3 pathway. This upregulation subsequently triggers lipid deposition and inflammatory responses through mechanisms dependent on extracellular signal-regulated kinase 1/2 signaling. In the context of hepatocellular carcinoma, the assembly of the hepatocyte nuclear factor 1 homeobox α/high mobility group box 1 /cyclic adenosine monophosphate-response element binding transcriptional complex boosts FGL1 transcription. Additionally, FGL1 suppresses tumor cell growth by interfering with the cell cycle and inhibiting the protein kinase B/mammalian target of rapamycin signaling axis. Furthermore, FGL1 interacts with lymphocyte activation gene 3 receptors expressed on CD4+ T cells, CD8+ T cells, and natural killer cells, leading to the suppression of T cell-mediated antitumor immune responses. FGL: Fibrinogen-like protein; Src: Src family of tyrosine kinases; ER: Endoplasmic reticulum; EGFR: Epidermal growth factor receptor; ERK: Extracellular signal-regulated kinase; FAS: Fatty acid synthase; ACC: Acetyl-CoA carboxylase; STAT3: Signal transducer and activator of transcription 3 ; HCC: Hepatocellular carcinoma; LAG: Lymphocyte activation gene; CREB: Cyclic adenosine monophosphate response element-binding protein; HNF1α: Hepatocyte nuclear factor 1 α; HMGB1: High mobility group box 1 protein; IL: Interleukin; mTOR: Mammalian target of rapamycin; AKT: Protein kinase B; MAFLD: Metabolic-associated fatty liver disease
Paper: Fibrinogen superfamily proteins: Key regulators in hepatic disorders. Rong-Hui Qu, et al. World J Exp Med. 2025 Sep 20;15(3). PMC12781668, F2
Pathway figure: Fibrinogen-like protein 1 in liver diseases
